# GJD2
Organism: Homo sapiens
Protein name: Gap junction delta-2 protein

Receptors in cell-cell communication lists:
- GJD2 (Gap junction delta-2 protein): listed by NeuronChatDB; Gap junction protein